L-leucine biosynthesis in Alternaria alternata (Alternaria rot fungus) (Torula alternata)

Class: Amino-acid biosynthesis

Sub-pathway: L-leucine from 3-methyl-2-oxobutanoate
Step 3 of 4: 3-isopropylmalate dehydrogenase AMT6, gene AMT6, UniProt C9K7B7, EC 1.1.1.85
  (2R,3S)-3-isopropylmalate + NAD(+) = 4-methyl-2-oxopentanoate + CO2 + NADH [RHEA:32271]
  Cofactors: Mg(2+), Mn(2+)
  Evidence for the pathway: by sequence model
